benzoate degradation II (aerobic and anaerobic) (MetaCyc pathway; reactions matched in BKMS-react)

- medium-chain acyl-CoA ligase (EC 6.2.1.2) [Homo sapiens ACSM2A, ACSM2B, ACSF2, ACSL3, ACSL6, ACSM1, ACSM3, ACSM4, ACSM5, ACSM6; Mus musculus Acsf2, Acsl3, Acsl6, Acsm1, Acsm2, Acsm3, Acsm4, Acsm5; Arabidopsis thaliana AAE11, AAE7]; benzoate-CoA ligase (EC 6.2.1.25) [Homo sapiens ACSM2A, ACSM2B, ACSM1; Mus musculus Acsm1, Acsm2; Arabidopsis thaliana AAE20]; anthranilate-CoA ligase (EC 6.2.1.32); 4-chlorobenzoate-CoA ligase (EC 6.2.1.33): ATP + benzoate + CoA = AMP + diphosphate + benzoyl-CoA
   note: natural substrates
   ids: KEGG R01422; MetaCyc BENZOATE--COA-LIGASE-RXN; SABIO-RK 1609; BRENDA BR77
Gene names in square brackets are Swiss-Prot proteins with that EC number.